Possible Homo sapiens genes, matched automatically to the figure's text: SRC, CTNNB1, MMP2, MMP9, CP, MTOR, ELL, SP1

Caption: (i). PV decreases peroxisome proliferator–activated receptor γ (PPARγ) activity by competition with PPARγ for binding to PPARγ response elements (PPRE) as heterodimers with PPARγ or the retinoid X receptor (RXR). Repressed transcriptional activity of PPARγ leads to increase cancer cell proliferation and decrease apoptosis in thyroids of ThrbPV/PV mice. (ii) PV activates phosphatidylinositol 3-kinase (PI3K) signaling pathway by physical interaction with the regulatory subunit of PI3K (p85α). Over-activation of PI3K-Akt signaling increases proliferation and migration of cancer cells and decreases apoptosis via the downstream pathways as shown. (iii) PV activates integrin-Src-focal adhesion kinase (FAK) signaling cascade. PV interacts with integrin and activates phosphorylation of Src and FAK. Activated Src-FAK signaling pathway induces epithelial-mesenchymal transition (EMT) and activation of matrix metalloproteases (MMPs) to increase cell migration, invasion and distant metastasis. Activated Src also potentiates mitogen-activated protein kinase (MAPK) signaling to increase cell proliferation and EMT. (iv) PV inhibits proteasomal degradation of the pituitary tumor transforming gene (PTTG) and β-catenin. PV binds to PTTG and prevents its degradation by proteasome, resulting in accumulation of PTTG. Elevated PTTG impedes mitotic progression, leading to chromosomal aberrations. Elevated PTTG, via transcription activation of its target genes, increases cell proliferation and augments angiogenesis. PV also increases the stability of β-catenin via direct protein-protein interaction, thereby inhibiting protesomal degradation of β-catenin. Elevated β-catenin protein levels increase transcription activation of its downstream target genes that affect cell proliferation and migration.
Paper: Thyroid Hormone Receptors and Cancer. Won Gu Kim, et al. Biochim Biophys Acta. ;1830(7):3928-3936. PMC3406244, F3
Pathway figure: Thyroid Hormone Receptors and Cancer
